Pathway: dTDP-L-rhamnose biosynthesis
Organism: Pseudomonas aeruginosa (strain ATCC 15692 / DSM 22644 / CIP 104116 / JCM 14847 / LMG 12228 / 1C / PRS 101 / PAO1)

Class: Carbohydrate biosynthesis

Member: dTDP-4-dehydrorhamnose 3,5-epimerase, gene rmlC (PA5164), UniProt Q9HU21, EC 5.1.3.13
  dTDP-4-dehydro-6-deoxy-alpha-D-glucose = dTDP-4-dehydro-beta-L-rhamnose [RHEA:16969] PMID:17046787
  Evidence for the pathway: by similarity
